MNXR166688: reaction in the MetaNetX namespace

Reaction: AH2 (MNXM1105763) + all-trans-3,4-didehydrolycopene (MNXM2500) = all-trans-lycopene (MNXM1364638) + A (MNXM35)
Not balanced or not checked.
Compounds:
- AH2 (MNXM1105763; chebi:17499), H4*, charge 0, SMILES [H][*]([H])([H])[H]
- all-trans-3,4-didehydrolycopene (MNXM2500; chebi:62474), C40H54, charge 0, SMILES CC(C)=C/C=C/C(C)=C/C=C/C(C)=C/C=C/C(C)=C/C=C/C=C(C)/C=C/C=C(C)/C=C/C=C(\C)CCC=C(C)C
- all-trans-lycopene (MNXM1364638; chebi:15948), C40H56, charge 0, SMILES CC(C)=CCC/C(C)=C/C=C/C(C)=C/C=C/C(C)=C/C=C/C=C(C)/C=C/C=C(C)/C=C/C=C(\C)CCC=C(C)C
- A (MNXM35; chebi:13193), H4*, charge 0, SMILES [H][*]([H])([H])[H]

The same reaction in each source database:
- Rhea 30979: all-trans-lycopene + A = all-trans-3,4-didehydrolycopene + AH2
